Ligand: SEMA6A
Organism: Homo sapiens
Protein name: Semaphorin-6A

Receptors in cell-cell communication lists:
- PLXNA4 (Plexin-A4): listed by Baccin 2019 (via LIANA), CellChatDB (via LIANA), CellChatDB v2, CellTalkDB, Cellinker (via LIANA), ConnectomeDB2025, EMBRACE (via LIANA), ICELLNET v2, LIANA consensus, LRdb, NicheNet v2, OmniPath ligrecextra, Ramilowski 2015, connectomeDB2020, iTALK; SEMA6 signalling; cell-cell contact; Semaphorin; plasma membrane ligand; inferred from the human pair; literature supported; PMID 27533782, 20606624, 15814794, 26633812
- PLXNA2 (Plexin-A2): listed by CellChatDB (via LIANA), CellChatDB v2, CellTalkDB, Cellinker (via LIANA), ConnectomeDB2025, EMBRACE (via LIANA), LIANA consensus, LRdb, NicheNet v2, OmniPath ligrecextra, Ramilowski 2015, connectomeDB2020, iTALK; SEMA6 signalling; cell-cell contact; plasma membrane ligand; literature supported; PMID 27533782, 18327254, 25335892, 26633812
- NRP1+PLXNA2: listed by CellPhoneDB v5, ICELLNET v2, OmniPath ligrecextra; Signaling by Semaphorin; ligand-receptor; Semaphorin; PMID 25335892